Organism: Pasteurellales
Source: RegPrecise 3
Regulator type: Transcription factor
Regulation mode: repressor
Genomes: Haemophilus influenzae Rd KW20 (3 genes); Mannheimia succiniciproducens MBEL55E (3 genes); Haemophilus somnus 2336 (3 genes); Haemophilus ducreyi 35000HP (4 genes); Pasteurella multocida subsp. multocida str. Pm70 (3 genes); Actinobacillus succinogenes 130Z (4 genes); Actinobacillus pleuropneumoniae serovar 7 str. AP76 (6 genes); Haemophilus parasuis SH0165 (4 genes); Aggregatibacter aphrophilus NJ8700 (2 genes)
Most common sites: ACCCACTATCTTGTAG, CCACAAGATATAGTGG, ACACTACATATTGTGT, GATCTATATATAGTGC, ACACTATATATTGGAG, ACACATTATCTTGTGG

Regulated gene orthologs, most conserved first:
- nrdD (Ribonucleotide reductase of class III (anaerobic), large subunit (EC 1.17.4.2)): 9 of 9 genomes (HI0075, MS0633, HSM_0537, HD0393, PM0940, Asuc_1407, APP7_0166, HAPS_1167, NT05HA_0064)
- nrdA (Ribonucleotide reductase of class Ia (aerobic), alpha subunit (EC 1.17.4.1)): 9 of 9 genomes (HI1659, MS0992, HSM_0366, HD1731, PM0717, Asuc_1466, APP7_1045, HAPS_1342, NT05HA_0693)
- nrdG (Ribonucleotide reductase of class III (anaerobic), activating protein (EC 1.97.1.4)): 7 of 9 genomes (MS0632, HSM_0538, HD0394, PM0941, Asuc_1409, APP7_0167, HAPS_1168)
- nrdB (Ribonucleotide reductase of class Ia (aerobic), beta subunit (EC 1.17.4.1)): 4 of 9 genomes (HI1660, HD1732, APP7_1046, HAPS_1341)

Regulog: NrdR - Pasteurellales
Biological process: Deoxyribonucleotide biosynthesis
Effector: Deoxyribonucleotides
Regulator family: NrdR
